Triosephosphate isomerase (gene TPIA, UniProt A5ULP6, HMDBP13085); also called TIM, TPI, Triose-phosphate isomerase

Organism: Methanobrevibacter smithii ATCC 35061
EC: 5.3.1.1
Specific function: Involved in the gluconeogenesis. Catalyzes stereospecifically the conversion of dihydroxyacetone phosphate (DHAP) to D-glyceraldehyde-3-phosphate (G3P).
Domains: TIM (PF00121), ThiG (PF05690)

Reactions
Glyceraldehyde 3-phosphate = Dihydroxyacetone phosphate (experimental data; R01015)

Pathways
Biosynthesis of amino acids (map01230); Biosynthesis of secondary metabolites (map01110); Carbon metabolism (map01200); Fructose and mannose metabolism (map00051); gluconeogenesis; glycolysis; Glycolysis / Gluconeogenesis (map00010); Inositol phosphate metabolism (map00562); Microbial metabolism in diverse environments (map01120)

Gene Ontology
Biological process: glycolysis; gluconeogenesis
Cellular component: cytoplasm
Molecular function: triose-phosphate isomerase activity

References
PMID 17563350